Candidate Drosophila melanogaster genes, from OCR of the figure and alias matching: ps, hh, ptc, inv, en, wg, ci, CR, cia, dpp

Caption: (A) Involvement of ci in the Hedgehog signaling pathway during anteroposterior patterning of the Drosophila melanogaster embryo (above) and wing imaginal disc patterning in Precis coenia (below). PS, parasegment boundary. S, segment boundary. (B) Model for the contribution of miR-2768 to the repression of ci. The asterisk indicates the position of the miR-2768-3p binding site in the coding region of the ci messenger RNA.
Paper: A Burst of miRNA Innovation in the Early Evolution of Butterflies and Moths. Shan Quah, et al. Mol Biol Evol. 2015 May;32(5):1161-1174. PMC4408404, F6
Pathway figure: A Burst of miRNA Innovation in the Early Evolution of Butterflies and Moths
